fructosylglycine (Homo sapiens): relations recorded in HumanCyc
These relations were computed from reaction records, so a cited paper may support only one of the underlying steps.

fructosylglycine is produced from aldehydo-D-glucose; glycine zwitterion.